Cis-vaccenoyl-ACPs (cpd26730) in ModelSEED biochemistry

formula C29H54N2O8PRS, charge -2; SMILES *[NH2+][C@@H](COP(=O)([O-])OCC(C)(C)[C@@H](O)C(=O)NCCC(=O)NCCSC(=O)CCCCCCCCC/C=C\CCCCCC)C(*)=O

Synonyms: a (Z)-3-oxooctadec-13-enoyl-[acp]; a (Z)-3-oxooctadec-13-enoyl-[acyl-carrier-protein]; a cis-octadec-11-enoyl-[acyl-carrier protein] (n-C18:1); a cis-vaccenoyl-[acp]; a cis-vaccenoyl-[acyl-carrier protein]; an (11Z)-octadec-11-enoyl-[acp]; an (11Z)-octadec-11-enoyl-[acyl-carrier-protein]

MetaCyc Cis-vaccenoyl-ACPs; BiGG octeACP

Formed in:
- NADPH + H+ + a cis-vaccen-2-enoyl-[acp] <=> NADP + Cis-vaccenoyl-ACPs (rxn25663)
Consumed in:
- H2O + Cis-vaccenoyl-ACPs <=> H+ + ACP + (Z)-11-octadecenoic acid (rxn25660, EC 3.1.2.14)
- NAD + Cis-vaccenoyl-ACPs <=> NADH + H+ + a cis-vaccen-2-enoyl-[acp] (rxn37651, EC 1.3.1.9)
- Glycerol-3-phosphate + Cis-vaccenoyl-ACPs <=> ACP + (Z)-11-octadecenoic acylglycerol 3-phosphate (rxn43324)
- Cis-vaccenoyl-ACPs + (Z)-11-octadecenoic acylglycerol 3-phosphate <=> ACP + 1,2-(11Z-octadecenoyl)-sn-glycerol-3-phosphate (rxn44960)
- 1-Palmitoylglycerol 3-phosphate + Cis-vaccenoyl-ACPs <=> ACP + 1-palmitoyl-2-(11Z-octadecenoyl)-sn-glycerol-3-phosphate (rxn46670)